MNXR169383: reaction in the MetaNetX namespace

Reaction: UDP + N-acyl-D-galactosylsphing-4-enine = UDP-alpha-D-galactose + an N-acylsphing-4-enine
Not balanced or not checked.
Compounds:
- UDP (MNXM1102128; chebi:58223), C9H11N2O12P2, charge -3, SMILES O=C1C=CN([C@@H]2O[C@H](COP(=O)([O-])OP(=O)([O-])[O-])[C@@H](O)[C@H]2O)C(=O)N1
- N-acyl-D-galactosylsphing-4-enine (MNXM158444; chebi:83866), C25H46NO8*, charge 0, SMILES [*]C(=O)N[C@@H](COC1O[C@H](CO)[C@H](O)[C@H](O)[C@H]1O)[C@H](O)/C=C/CCCCCCCCCCCCC
- UDP-alpha-D-galactose (MNXM1104754; chebi:66914), C15H22N2O17P2, charge -2, SMILES O=C1C=CN([C@@H]2O[C@H](COP(=O)([O-])OP(=O)([O-])O[C@H]3O[C@H](CO)[C@H](O)[C@H](O)[C@H]3O)[C@@H](O)[C@H]2O)C(=O)N1
- an N-acylsphing-4-enine (MNXM1364138; chebi:52639), C19H36NO3*, charge 0, SMILES [*]C(=O)N[C@@H](CO)[C@H](O)/C=C/CCCCCCCCCCCCC

The same reaction in each source database:
- Rhea 49596: an N-acylsphing-4-enine + UDP-alpha-D-galactose = N-acyl-D-galactosylsphing-4-enine + UDP + H(+)
